NOTCH1: innate immunity interactions
Curated in InnateDB. Organism: Homo sapiens.

Cleavage reaction involving GZMB and NOTCH1 (protein cleavage; GZMB as enzyme, NOTCH1 as enzyme target). protease assay, lymphocyte, chronic myeloid leukemia cell, PMID 16798735
DLX3 interacts with NOTCH1 (physical association). chromatin immunoprecipitation assay, epidermal cell, foreskin keratinocyte cell line, PMID 28186503
IKBKB interacts with NOTCH1 (physical association). coimmunoprecipitation, epithelial cell, cervical cancer cell line, PMID 18560356
IKBKG interacts with NOTCH1 (physical association). coimmunoprecipitation, epithelial cell, cervical cancer cell line, PMID 18560356
KLF4 interacts with NOTCH1 (physical association; NOTCH1 dna). chromatin immunoprecipitation assay, T cell, T-lymphocyte cell line, PMID 25644173
NOTCH1 interacts with ABCC1 (physical association; ABCC1 dna). chromatin immunoprecipitation assay, epithelial cell, prostate adenocarcinoma cell line, PMID 24782036
NOTCH1 interacts with CHUK (physical association). coimmunoprecipitation, epithelial cell, cervical cancer cell line, PMID 18560356
NOTCH1 interacts with GSK3B (physical association). anti bait coimmunoprecipitation, mononuclear cell, peripheral blood, PMID 27206767
NOTCH1 interacts with Itch (physical association). anti tag coimmunoprecipitation, fibroblast, PMID 18628966; affinity chromatography technology, PMID 18628966
NOTCH1 interacts with Lef1 (physical association). pull down, epithelial cell, embryonic kidney cell line, PMID 11604490